Pathway figure: Central role of RTA in reactivation of Kaposi’s sarcoma-associated herpesvirus (KSHV) from latency leading to lytic cycle
Paper: Reactivation and Lytic Replication of Kaposi’s Sarcoma-Associated Herpesvirus: An Update. Kawalpreet K. Aneja, et al. Front Microbiol. 2017;8:613. PMC5397509, F1
Candidate Homo sapiens genes, from OCR of the figure and alias matching: ETS1, SSB, STAT3, IRF3, PML, HEY1, SP3, PIN1, NFIB

Caption: The central role of RTA in reactivation of Kaposi’s sarcoma-associated herpesvirus (KSHV) from latency leading to lytic cycle. Different types of signaling pathways and several physiological factors including hypoxia, oxidative stress, and reactive oxygen species (ROS) can disrupt KSHV latency and reactivate the virus by activating the RTA promoter. RTA activation sets up the cascade of gene expression leading to viral lytic replication and virion assembly. RTA auto-regulates its expression at the transcriptional level by using cellular RBP-Jκ notch signaling pathway repressor and by Oct-1, as well as at post-translational level by self-ubiquitylation. The microPeptide vSP-1 blocks the self-ubiquitylation of RTA and promotes viral lytic replication. Green arrows represent activation and black arrows show inhibition.
